Regulon: ratA regulon
Species: Bacillus subtilis 168
Database: SubtiWiki
Description: antitoxin RNA
Regulator gene: miscRNA
Locus: BSU_misc_RNA_81

Targets (1):
- txpA (BSU_26050), toxic peptide: antisense RNA
